Participants:
- 2 x Fe(2+) [iron(2+)]: CHEBI:29033; formula Fe, charge 2; SMILES [Fe+2]
- NADP(+) [NADP(3−)]: CHEBI:58349; formula C21H25N7O17P3, charge -3; SMILES NC(=O)c1ccc[n+]([C@@H]2O[C@H](COP(=O)([O-])OP(=O)([O-])OC[C@H]3O[C@@H](n4cnc5c(N)ncnc54)[C@H](OP(=O)([O-])[O-])[C@@H]3O)[C@@H](O)[C@H]2O)c1
- H(+) [hydron]: CHEBI:15378; formula H, charge 1; SMILES [H+]
- 2 x Fe(3+) [iron(3+)]: CHEBI:29034; formula Fe, charge 3; SMILES [Fe+3]
- NADPH [NADPH(4−)]: CHEBI:57783; formula C21H26N7O17P3, charge -4; SMILES NC(=O)C1=CN([C@@H]2O[C@H](COP(=O)([O-])OP(=O)([O-])OC[C@H]3O[C@@H](n4cnc5c(N)ncnc54)[C@H](OP(=O)([O-])[O-])[C@@H]3O)[C@@H](O)[C@H]2O)C=CC1
Reaction SMILES (left to right): [Fe+2].[Fe+2].NC(=O)C1=CC=C[N+]([C@@H]2O[C@H](COP(=O)([O-])OP(=O)([O-])OC[C@H]3O[C@@H](N4C=NC5=C4N=CN=C5N)[C@H](OP(=O)([O-])[O-])[C@@H]3O)[C@@H](O)[C@H]2O)=C1.[H+]>>[Fe+3].[Fe+3].NC(=O)C1=CN([C@@H]2O[C@H](COP(=O)([O-])OP(=O)([O-])OC[C@H]3O[C@@H](N4C=NC5=C4N=CN=C5N)[C@H](OP(=O)([O-])[O-])[C@@H]3O)[C@@H](O)[C@H]2O)C=CC1
Status: approved, chemically balanced.

Enzymes curated in Swiss-Prot (8 proteins, 3 organisms):
- Homo sapiens (Human): STEAP3, Metalloreductase STEAP3 (Q658P3; physiological direction right-to-left; experimental; PMID:26205815); STEAP4, Metalloreductase STEAP4 (Q687X5; physiological direction right-to-left; experimental; PMID:30337524); STEAP2, Metalloreductase STEAP2 (Q8NFT2; physiological direction right-to-left; by similarity)
- Mus musculus (Mouse): Steap2, Metalloreductase STEAP2 (Q8BWB6; physiological direction right-to-left; experimental; PMID:16609065); Steap3, Metalloreductase STEAP3 (Q8CI59; physiological direction right-to-left; experimental; PMID:16227996, PMID:16609065, PMID:18955558); Steap4, Metalloreductase STEAP4 (Q923B6; physiological direction right-to-left; experimental; PMID:16609065)
- Rattus norvegicus (Rat): Steap4, Metalloreductase STEAP4 (Q4V8K1; physiological direction right-to-left; experimental; PMID:23733181); Steap3, Metalloreductase STEAP3 (Q5RKL5; physiological direction right-to-left; by similarity)

Literature: PMID:16227996, PMID:16609065

These participants make up RHEA:71767: 2 Fe(2+) + NADP(+) + H(+) = 2 Fe(3+) + NADPH
Gene Ontology function: GO:7770068 ferric iron reductase activity
